aniline degradation

5 reactions in ModelSEED biochemistry, ordered through shared intermediates.

1. unnamed reaction (rxn42760): H2O + N-glutamylanilide diol <=> L-Glutamate + 1-aminocyclohexa-3,5-diene-1,2-diol. EC 3.5.1.123; dG'0 -3.9 +/- 0.7 kcal/mol (eQuilibrator)
2. L-glutamate---aniline ligase (rxn44195): ATP + L-Glutamate + Aniline <=> ADP + Phosphate + N-glutamylanilide. EC 6.3.1.18
3. unnamed reaction (rxn43699): NADH + O2 + H+ + N-glutamylanilide => NAD + N-glutamylanilide diol
4. unnamed reaction (rxn45054): H2O + N-glutamylanilide <=> L-Glutamate + H+ + Aniline
5. unnamed reaction (rxn46237): 1-aminocyclohexa-3,5-diene-1,2-diol => NH3 + Catechol

Classes: Aromatic Compound Degradation; Degradation/Utilization/Assimilation